A compound

Properties:
Formula: C15H24N2O2
Exact mass: 264.1838
Mol weight: 264.3633

The compound described above: Sophoranol
KEGG compound C17069
Also called: 5-Hydroxymatrine

Cross-references:
CAS: 3411-37-8
PubChem: 96023547
ChEBI: 80905
KNApSAcK: C00007761
NIKKAJI: J359.362B
